Predicted human protein complexes, hu.MAP 2.0, confidence level 2 of 5 (1 is the highest)

Complex 03430: DPYSL5, DPYSL4
Complex 03436: FBXL3, RFX2
Complex 03445: SELENBP1, VCL
Complex 03453: CENATAC, TXNL4B
Complex 03458: BCL11A, UBXN4, UBE4A, IP6K1
Complex 03461: IQGAP1, PDCD4, YWHAE, YWHAH, YWHAG, YWHAQ, HDGF
Complex 03469: OXCT2, OXCT1
Complex 03472: RBM8A, MAGOH, PYM1
Complex 03475: ATXN1, CIC
Complex 03484: BHMT2, BHMT
Complex 03487: ZNF280B, ZNF280A
Complex 03495: IFNL2, IFNL1
Complex 03497: SCAND1, ZNF24
Complex 03501: NDUFS1, NDUFA2, NDUFV2
Complex 03502: ARHGAP39, SAMD12, CNKSR3
Complex 03516: SH2D5, PDZK1
Complex 03520: BCL2L11, RHPN2
Complex 03523: CDK14, FGR
Complex 03530: UBXN2A, UBXN6
Complex 03531: C6orf226, PEX13, PEX7
Complex 03532: JADE3, MEAF6
Complex 03538: MYL5, MYL2
Complex 03545: PHGDH, EPN3
Complex 03559: RGPD2, NEMP1, B2M
Complex 03561: ZNF143, RNF26
Complex 03562: ZNF512, DDX27
Complex 03564: PPP2R2D, PPP2R2A, PABIR1
Complex 03568: SNRPB2, SF3A3, SF3A1, SF3A2
Complex 03576: ALDH16A1, DERA
Complex 03580: NOL11, WDR43, UTP4
Complex 03587: PPP1R18, RASIP1
Complex 03592: MSL2, KAT8
Complex 03596: PRKAR1B, PRKAR1A, PRKACB, AKAP11, AKAP5, AKAP9
Complex 03598: EEF1E1, DARS1, KARS1, QARS1, AIMP1, MARS1, IARS1, EPRS1, LARS1, AIMP2, RARS1, QARS
Complex 03602: SLC25A25, SLC25A23
Complex 03603: IFT122, IFT140, WDR19, WDR35, IFTAP, IFT43
Complex 03608: PDK2, PDK1
Complex 03613: CAPZA1, CAPZB
Complex 03623: NECAP1, NECAP2, AP2A2
Complex 03634: LILRA1, LILRA3, LILRB1, LILRB2